MNXR172498: reaction in the MetaNetX namespace

Reaction: KPR-NADP+-2-Dehydropantoate complex (MNXM1099957) = KPR-2-Dehydropantoate complex (MNXM1099958) + NADP(+) (MNXM5)
Not balanced or not checked.
Compounds:
- KPR-NADP+-2-Dehydropantoate complex (MNXM1099957; sabiorkM:30529)
- KPR-2-Dehydropantoate complex (MNXM1099958; sabiorkM:30530)
- NADP(+) (MNXM5; chebi:58349), C21H25N7O17P3, charge -3, SMILES NC(=O)C1=CC=C[N+]([C@@H]2O[C@H](COP(=O)([O-])OP(=O)([O-])OC[C@H]3O[C@@H](N4C=NC5=C4N=CN=C5N)[C@H](OP(=O)([O-])[O-])[C@@H]3O)[C@@H](O)[C@H]2O)=C1

The same reaction in each source database:
- SABIO-RK 14662: NADP+ + KPR-2-Dehydropantoate complex = KPR-NADP+-2-Dehydropantoate complex
